Uncharacterized protein YMR130W (YMR130W, UniProt Q04223)

Organism: Saccharomyces cerevisiae S288C
Location: Cytoplasmic
General function: Involved in catalytic activity

Metabolites
Glycerol 3-phosphate; Glycerol; glycolic acid; Phosphoglycolic acid; water; phosphate; glycerol 1-phosphate; glycerol 2-phosphate

Gene Ontology
Function: phosphatase activity; phosphoglycolate phosphatase activity; catalytic activity; hydrolase activity; hydrolase activity, acting on ester bonds; phosphoric ester hydrolase activity
Process: metabolic process

References
PMID 17322287, PMID 9169872